pyruvate carboxylase

Organism: Saccharomyces cerevisiae S288C

Subunits:
pyruvate carboxylase 2 (PYC2, UniProt P32327), EC 6.4.1.1. Pyruvate carboxylase catalyzes a 2-step reaction, involving the ATP-dependent carboxylation of the covalently attached biotin in the first step and the transfer of the carboxyl group to pyruvate in the second.
pyruvate carboxylase 1 (PYC1, UniProt P11154), EC 6.4.1.1. Pyruvate carboxylase catalyzes a 2-step reaction, involving the ATP-dependent carboxylation of the covalently attached biotin in the first step and the transfer of the carboxyl group to pyruvate in the second.

Reactions catalysed:
Adenosine triphosphate + Pyruvic acid + Hydrogen carbonate <=> Adenosine diphosphate + Phosphate + Oxalacetic acid